Outer Membrane Pore-forming Protein IV (OMPP-IV) Superfamily (Transporter Classification Database)

B. L. Reddy and M. H. Saier, Jr., PLOS One, DOI: 10.1371; journal.pone.0152733, April 11, 2016 This superfamily includes protein that comprise pores in multicomponent protein translocases as follows: 3.A.8 - [Tim17 (P39515) Tim22 (Q12328) Tim23 (P32897)]; 1.B.69 - [PXMP4 (Q9Y6I8) PMP24 (A2R8R0)]; 3.D.9 - [NDH 21.3 kDa component (P25710)]
1.B.30 - The Plastid Outer Envelope Porin of 16 kDa (OEP16) Family1.B.69 - The Peroxysomal Membrane Porin 4 (PxMP4) Family
3.A.8 - The Mitochondrial Protein Translocase (MPT) Family